Possible Homo sapiens genes, matched automatically to the figure's text: COMT, AMT, CS

Caption: Diagram of the synthesis of capsaicinoids adapted from Mazourek et al. and Kim et al. Phenylalanine ammonia lyase (PAL), cinnamate 4-hydroxylase (C4H), 4-coumarate-CoA ligase (4CL), COMT, caffeoyl-CoA 3-O-methyltransferase; HCHL, hydroxycinnamoyl-CoA hydratase lyase; AMT, aminotransferase; GS, glutamine synthetase; GOGAT, glutamate synthase; BCAT, branched-chain amino acid aminotransferase; FatA, acyl-ACP thioesterase; CS, capsaicinoid synthetase. Non-measured and non-detected metabolites are set in gray and metabolites quantified by liquid chromatography-mass spectrometry are set in black. Significantly changed (VIP > 1 from partial least squares discriminant analysis and p < 0.05 from t-test) metabolites are set in red. Genes marked by blue arrows were analyzed in this experiment.
Paper: Nitrogen Source Affects the Composition of Metabolites in Pepper (Capsicum annuum L.) and Regulates the Synthesis of Capsaicinoids through the GOGAT–GS Pathway. Jing Zhang, et al. Foods. 2020 Feb;9(2):150. PMC7073546, Figure 4
Pathway figure: Synthesis of capsaicinoids adapted from Mazourek et al
